THE WERNER AND BLOOM SYNDROME PROTEINS HELP RESOLVE REPLICATION BLOCKAGE BY CONVERTING (REGRESSED) HOLLIDAY JUNCTIONS TO FUNCTIONAL REPLICATION FORKS
THE WERNER AND BLOOM SYNDROME PROTEINS HELP RESOLVE REPLICATION BLOCKAGE BY CONVERTING (REGRESSED) HOLLIDAY JUNCTIONS TO FUNCTIONAL REPLICATION FORKS. Amrita Machwe, et al. Biochemistry. ;50(32):6774-6788. PMC3153593, F6

In the presence of certain lesions/obstructions (denoted by red triangle) on the parental strands, replication fork progression is inhibited by blockage of replicative synthesis of the relevant daughter strand. The blocked fork may then be subject to regression to generate a Holliday junction or chicken foot structure, aided physically by superhelical tension (positive supercoiling) generated ahead of the fork during DNA replication and/or enzymatically by WRN or BLM. Left pathway: the regressed fork regenerates a normal DNA duplex in the vicinity of the lesion, facilitating its recognition and removal by standard repair pathways including nucleotide excision repair (NER) and base excision repair (BER). Reverse branch migration, catalyzed by WRN or BLM, re-establishes the replication fork structure, now without the blocking lesion. Center pathway (regions of particular interest denoted with broken orange circle): Extension of the unblocked daughter strand prior to regression provides for template switching and limited synthesis of the blocked daughter strand (denoted in green) once regression has occurred. In this case, reverse branch migration catalyzed by either WRN or BLM results in error-free lesion bypass (with the lesion presumably repaired at a later time). In these scenarios, WRN- or BLM-mediated re-establishment of the normal replication fork structure facilitates replication restart without replication errors or generation of double-strand breaks. Right pathway: In the absence of WRN or BLM, replication forks collapse either directly or through processing or resolution of regressed Holliday junction structures, resulting in formation of double-strand breaks. These breaks serve as substrates for RAD51-mediated homologous recombination processes that can potentially restart replication through the break-induced replication (BIR) pathway. However, these unscheduled recombination events may be prone to errors, leading to the types of chromosomal aberrations associated with WRN or BLM deficiency. Throughout the diagram, parental and daughter strands are denoted in black and blue, respectively, with continuous regions of DNA indicated by dotted lines.

Possible Homo sapiens genes, matched automatically to the figure's text: WRN, KCNJ11, NR1H2, BLM
